A compound

Reactions:
  ATP + Glycine + this compound <=> AMP + Diphosphate + Glycyl-tRNA(Gly) (R03654, EC 6.1.1.14)
  Glycyl-tRNA(Gly) + Undecaprenyl-diphospho-N-acetylmuramoyl-(N-acetylglucosamine)-L-alanyl-D-isoglutaminyl-L-lysyl-D-alanyl-D-alanine <=> this compound + Undecaprenyl-diphospho-N-acetylmuramoyl-(N-acetylglucosamine)-L-alanyl-D-isoglutaminyl-L-lysyl-(glycyl)-D-alanyl-D-alanine (R08776, EC 2.3.2.16)
  2 Glycyl-tRNA(Gly) + Undecaprenyl-diphospho-N-acetylmuramoyl-(N-acetylglucosamine)-L-alanyl-D-isoglutaminyl-L-lysyl-(glycyl)-D-alanyl-D-alanine <=> 2 this compound + Undecaprenyl-diphospho-N-acetylmuramoyl-(N-acetylglucosamine)-L-alanyl-D-isoglutaminyl-L-lysyl-(glycyl)3-D-alanyl-D-alanine (R08777, EC 2.3.2.17)
  2 Glycyl-tRNA(Gly) + Undecaprenyl-diphospho-N-acetylmuramoyl-(N-acetylglucosamine)-L-alanyl-D-isoglutaminyl-L-lysyl-(glycyl)3-D-alanyl-D-alanine <=> 2 this compound + Undecaprenyl-diphospho-N-acetylmuramoyl-(N-acetylglucosamine)-L-alanyl-D-isoglutaminyl-L-lysyl-(glycyl)5-D-alanyl-D-alanine (R08778, EC 2.3.2.18)

Name of this compound: tRNA(Gly)
KEGG compound C01642

Comment:
  Generic compound in reaction hierarchy

Cross-references:
  PubChem: 4791
  ChEBI: 29176
